TADA2B (transcriptional adaptor 2B)
Signalling relations curated in SPIKE. Organism: Homo sapiens.

- Member of: TFTC (complex)